Pathway: GMP biosynthesis
Organism: Coxiella burnetii (strain RSA 331 / Henzerling II)

Class: Purine metabolism

Sub-pathway: GMP from XMP (L-Gln route)
Step 1 of 1: GMP synthase [glutamine-hydrolyzing], gene guaA (COXBURSA331_A1494), UniProt A9N8L6, EC 6.3.5.2
  XMP + L-glutamine + ATP + H2O = GMP + L-glutamate + AMP + diphosphate + 2 H(+) [RHEA:11680]
  Function: Catalyzes the synthesis of GMP from XMP.
  Evidence for the pathway: by sequence model
